# receptor-type tyrosine-protein phosphatase delta
KEGG ortholog K06777
Symbol: PTPRD
EC: 3.1.3.48

Pathways:
- Cell adhesion molecules (map04514)
- IgSF CAM signaling (map04517)

Functional classification:
- KEGG Orthology (KO) > Brite Hierarchies > Protein families: metabolism > Protein phosphatases and associated proteins
- KEGG Orthology (KO) > Brite Hierarchies > Protein families: signaling and cellular processes > Cell adhesion molecules
- Enzymes > 3. Hydrolases > 3.1  Acting on ester bonds > 3.1.3  Phosphoric-monoester hydrolases > 3.1.3.48  protein-tyrosine-phosphatase
- Protein phosphatases and associated proteins > Protein tyrosine phosphatases (PTPs) > Class I PTPs (Classical) > Receptor PTPs
- Cell adhesion molecules > Immunoglobulin superfamily > Type II RPTP family

Genes in model organisms:
- Homo sapiens (human): PTPRD
- Mus musculus (house mouse): Ptprd
- Rattus norvegicus (rat): Ptprd
- Danio rerio (zebrafish): ptprda

Cross-references:
- GO: 0005001

References:
- Pulido R et al. Molecular characterization of the human transmembrane protein-tyrosine phosphatase delta. Evidence for tissue-specific expression of alternative human transmembrane protein-tyrosine phosphatase delta isoforms. J Biol Chem 270:6722-8 (1995) PMID:7896816
- Veeriah S et al. The tyrosine phosphatase PTPRD is a tumor suppressor that is frequently inactivated and mutated in glioblastoma and other human cancers. Proc Natl Acad Sci U S A 106:9435-40 (2009) doi:10.1073/pnas.0900571106
